Pathway: dUMP biosynthesis
Organism: Francisella tularensis subsp. holarctica (strain OSU18)

Class: Pyrimidine metabolism

Sub-pathway: dUMP from dCTP (dUTP route)
Step 1 of 2: dCTP deaminase, gene dcd (FTH_1183), UniProt Q0BLI9, EC 3.5.4.13
  dCTP + H2O + H(+) = dUTP + NH4(+) [RHEA:22680]
  Evidence for the pathway: by sequence model
Step 2 of 2: Deoxyuridine 5'-triphosphate nucleotidohydrolase, gene dut (FTH_0225), UniProt Q0BNT3, EC 3.6.1.23
  dUTP + H2O = dUMP + diphosphate + H(+) [RHEA:10248]
  Cofactors: Mg(2+)
  Function: This enzyme is involved in nucleotide metabolism: it produces dUMP, the immediate precursor of thymidine nucleotides and it decreases the intracellular concentration of dUTP so that uracil cannot be incorporated into DNA.
  Evidence for the pathway: by sequence model
